Organism: Rhizobium meliloti (strain 1021) (Ensifer meliloti) (Sinorhizobium meliloti)

Member: Uronate isomerase, gene uxaC (RB0930), UniProt Q92V04, EC 5.3.1.12
  D-glucuronate = D-fructuronate [RHEA:13049]
  aldehydo-D-galacturonate = keto-D-tagaturonate [RHEA:27702]
  Evidence for the pathway: by sequence model
Member: Mannonate dehydratase, gene uxuA (RB0428), UniProt Q92WB5, EC 4.2.1.8
  D-mannonate = 2-dehydro-3-deoxy-D-gluconate + H2O [RHEA:20097]
  Cofactors: Fe(2+), Mn(2+)
  Function: Catalyzes the dehydration of D-mannonate.
  Evidence for the pathway: by sequence model

Pathway: pentose and glucuronate interconversion (carbohydrate metabolism) in Rhizobium meliloti (strain 1021) (Ensifer meliloti) (Sinorhizobium meliloti).
